Possible Homo sapiens genes, matched automatically to the figure's text: SMO, GLI2, KIT

Caption: The Canonical activation of Shh pathway in vertebrates. The activation occurs by ligand-dependent interaction when Shh binds to Ptch at the cell membrane. In response to this binding, Ptch no longer inhibits Smo, which accumulates at the PC and initiates the downstream signaling pathway cascade. So, Smo regulates the Gli processing and activation at the PC. When Gli is activated, it translocates to the nucleus, where it activates target genes. (Diagram by Carballo, VC). (Adapted from Robbins et al., 2012) []
Paper: A highlight on Sonic hedgehog pathway. Gabriela Basile Carballo, et al. Cell Commun Signal. 2018;16:11. PMC5861627, F1
Pathway figure: Canonical activation of Shh pathway in vertebrates
